Cordycepin alters yeast core metabolism to promote nucleotide biosynthesis
Genetic and pharmacological evidence for kinetic competition between alternative poly(A) sites in yeast. Rachael Emily Turner, et al. eLife. 2021;10:e65331. PMC8263057, F5

Yeast metabolomics pathway map showing metabolite fold changes following 40 min treatment with 20 µg/ml cordycepin. Solid circles indicate detected confirmed metabolites and dashed circles detected putative metabolites. Coloured circles show metabolites with significant fold change after cordycepin treatment with red indicating an increase in abundance and blue a decrease in abundance. Darker colour is used for metabolites with greater than 50% fold change. Pathways are based on the KEGG database and include starch and sucrose metabolism (orange), glycolysis/gluconeogenesis (pink), citrate cycle (TCA cycle) (purple), pentose phosphate pathway (yellow), pyrimidine metabolism (green), and purine metabolism (blue). Asterix (*) indicates metabolites that appear multiple times on the map. The pharmacological inhibition of Imd2 by mycophenolic acid (MPA) is indicated. Data is representative of six biological replicates and is available in the .Figure 5—source data 1.Cordycepin metabolomics data.IDEOM metabolite list and metadata from HILIC metabolomics study for untreated cells and cells treated with cordycepin for 40 min.
